Text mining of the figure suggests these Homo sapiens genes: DROSHA, DGCR8, RAN

Caption: Biogenesis of canonical and mirtron miRNAs in animal cells. In canonical pathway, miRNA genes are transcribed by RNA polymerase Π (Pol Π) or RNA polymerase Ш (Pol Ш) to produce the primary miRNA (pri-miRNA) transcripts. The cropping of pri-miRNAs is mediated by the Drosha-DGCR8 complex (viz. microprocessor) that generates 60–70 nt precursor miRNAs (pre-miRNAs). After being exported by exportin-5 from the nucleus, pre-miRNAs are processed into ~22 nt miRNA/miRNA* duplexes by Dicer-TRBP complex. Finally, mature miRNAs are loaded onto Argonaute proteins, leading to cleavage or degradation of the targeted genes. In the mirtron pathway, the miRNA-containing introns, termed as mirtrons, are spliced and debranched into pre-miRNAs that bypass Drosha processing. Afterwards, the intron-derived pre-miRNAs access the canonical miRNA pathway during nuclear export and then are spliced by Dicer and loaded onto Argonaute proteins.
Paper: MicroRNA Roles in the NF-κB Signaling Pathway during Viral Infections. Zeqian Gao, et al. Biomed Res Int. 2014;2014:436097. PMC3996895, F1
Pathway figure: Biogenesis of canonical and mirtron miRNAs in animal cells
